Regulon: CJA_0601 regulon
Organism: Cellvibrio japonicus Ueda107
Source: RegPrecise 3
Regulator type: Transcription factor
Size: 7 genes in 1 operons
Method: comparative genomics reconstruction; positions are relative to the first gene's start codon
Biological process: Hypothetical ABC transporter
Regulator family: GntR/Others
Regulator locus tag: CJA_0601
Regulog: CJA_0601 - Oceanospirillales/Alteromonadales

Regulated operons:
- HCH_01828-CJA_0599-CJA_0600-CJA_0601-PF0561-COG4555-COG1668. Site: TGTGTATTAGTGTATTGATACACG at -61 (score 6.1). Genes: HCH_01828 (CJA_0598): GumN family protein; CJA_0599: ABC transporter, ATP-binding protein; CJA_0600: putative membrane protein; CJA_0601: Transcriptional regulator, GntR family; PF0561 (CJA_0602): Hydrolase, alpha/beta hydrolase fold family; COG4555 (CJA_0603): Putative ABC-type Na+ transport system, ATPase component; COG1668 (CJA_0604): Predicted ABC-type Na+ efflux pump, permease component.
